L-methionine biosynthesis via de novo pathway in Escherichia coli (strain ATCC 8739 / DSM 1576 / NBRC 3972 / NCIMB 8545 / WDCM 00012 / Crooks)

Class: Amino-acid biosynthesis

Sub-pathway: L-methionine from L-homocysteine (MetE route)
Step 1 of 1: 5-methyltetrahydropteroyltriglutamate--homocysteine methyltransferase, gene metE (EcolC_4179), UniProt B1IW76, EC 2.1.1.14
  5-methyltetrahydropteroyltri-L-glutamate + L-homocysteine = tetrahydropteroyltri-L-glutamate + L-methionine [RHEA:21196]
  Cofactors: Zn(2+)
  Function: Catalyzes the transfer of a methyl group from 5-methyltetrahydrofolate to homocysteine resulting in methionine formation.
  Evidence for the pathway: by sequence model

Sub-pathway: O-succinyl-L-homoserine from L-homoserine
Step 1 of 1: Homoserine O-succinyltransferase, gene metAS (EcolC_4017), UniProt B1IUN9, EC 2.3.1.46
  L-homoserine + succinyl-CoA = O-succinyl-L-homoserine + CoA [RHEA:22008]
  Location: Cytoplasm
  Evidence for the pathway: by sequence model
